MiRNAs regulating angiogenesis in HCC
Deciphering the multifaceted role of microRNAs in hepatocellular carcinoma: Integrating literature review and bioinformatics analysis for therapeutic insights. Fereshteh Rahdan, et al. Heliyon. 2024 Oct 30;10(20). PMC11532857, F7

Role of miRNAs regulating angiogenesis in HCC. A. Pericytes line the vascular endothelium throughout the body. Pericytes cover vascular endothelium throughout the body, platelet-derived growth factor receptors, and vascular endothelial growth factor receptors are located on these vascular surfaces. tip/stalk cells are a group of endothelial cells. Tumor cells widely secrete pro-angiogenic factors and create tumor tissue with poor perfusion. After that, a hypoxic microenvironment is created, which is one of the main drivers of angiogenesis in tumor tissue. PDGF by tip cells is secreted, and the high level of VEGF secretion by tumor cells blocks PDGFRb signaling through the receptor complex consisting of PDGFRb and VEGFR2. VEGF-stimulated tip/stalk cells tend to migrate and proteolytic enzymes such as MMP, elastase or trypsin are secreted by cancer cells. These enzymes destroy cell junctions. The released cells gradually mimic the behavior of blood vessel cells and form channel-like structures similar to vessels.B.By increasing the expression of miR-199a-3p, the signaling pathways of HGF, and MMP2 are blocked, and at the same time, the expression of VEGFR1 and VEGFR2, HGF, MMP2, VEGFA genes is inhibited, and then angiogenesis is inhibited. Increased miR-146 increases angiogenesis by inhibiting PDGFRA activation in the BRCA1–PDGFRA pathway

Possible Homo sapiens genes, matched automatically to the figure's text: PDGFRA, MMP2, DLL4, HGF
